Pathway figure: MiRNA discovery
Paper: PMC5495885
Candidate Homo sapiens genes, from OCR of the figure and alias matching: AMN, SKI, SMAD6, CDC42, TFE3, FOXH1, RUNX2, NODAL, IRF7, GSC, TLX2, GRB2, SMURF1, VDR, PITX2
